A KEGG reference pathway (all organisms)

Interactions and regulation
  UDPMurNAc(oyl-L-Ala-D-gamma-Glu-L-Lys-D-Ala-D-Ala) inhibits ampR.
  ampR represses expression of ampC.
  Colistin (INN)/Polymyxin B (INN) indirectly activates parS.
  parS activates parR by phosphorylation.
  parR represses expression of oprD.
  parR induces expression of mexX and mexY.
  oprD activates beta-Lactam antibiotics.
  beta-Lactam antibiotics inhibits pbpA, mrcA, pbp1b, pbp2A, pbp2B, pbp2X, mrdA, pbp3, ftsI, the complex of acrB/mexY/adeB + acrA/mexX/adeA + tolC/oprM/adeC and abcA.
  beta-Lactam antibiotics indirectly activates ampG and oppA group (oppA, oppB, oppC, oppD, oppF).
  beta-Lactam antibiotics activates blaR1 and mecR1.
  blaR1 inhibits blaI.
  blaI represses expression of blaZ/penP and mecA.
  oppA group indirectly activates nagZ.
  nagZ indirectly inhibits blaI.
  ampG indirectly activates nagZ.
  nagZ indirectly inhibits ampR.
  mecR1 inhibits mecI.
  mecI represses expression of mecA and blaZ/penP.
  ompF activates beta-Lactam antibiotics.
  ompC activates beta-Lactam antibiotics.
  ompU activates beta-Lactam antibiotics.
  porB activates beta-Lactam antibiotics.
  nalC represses expression of armR.
  armR indirectly inhibits mexR.
  mexR represses expression of acrA, acrB and oprM.
  rtcB indirectly inhibits mexZ.
  mexZ represses expression of mexX and mexY.
  nalD represses expression of acrA, acrB and oprM.
  acrR represses expression of acrA, acrB and oprM.
  adeN represses expression of acrA, acrB and oprM.
  adeS indirectly activates adeA, adeB and adeC.
  blaCMY-1 group (blaCMY-1, blaCMY-2, blaDHA, blaFOX, blaACC, blaACT_MIR, blaADC, blaPDC, ampC) inhibits beta-Lactam antibiotics.
  oxa group (oxa, blaOXA-1, blaOXA-2, blaOXA-9, blaOXA-10, blaOXA-12, blaOXA-22, blaOXA-23, blaOXA-24, blaOXA-29, blaOXA-42, blaOXA-48, blaOXA-50, blaOXA-51, blaOXA-58, blaOXA-60, blaOXA-61, blaOXA-62, blaOXA-63, blaOXA-114, blaOXA-134, blaOXA-184, blaOXA-209, blaOXA-211, blaOXA-213, blaOXA-214, blaOXA-229, blaOXA-286, blaOXA-464, blaOXA-493, blaOXA-548) inhibits beta-Lactam antibiotics.
  blaTEM group (blaTEM, blaSHV, blaLEN, blaCTX-M, blaPER, blaVEB, blaBEL, blaKPC, blaGES, blaIMI, blaSME, blaCARB-1, blaCARB-5, blaCARB-17, penP, blaZ) inhibits beta-Lactam antibiotics.
  bla2 group (bla2, blaIMP, blaVIM, blaNDM, blaGIM, blaIND) inhibits beta-Lactam antibiotics.
  adeR indirectly activates adeA, adeB and adeC.

Orthologs on the map
  penicillin-binding protein 2B (pbp2B, penA, K00687)
  beta-N-acetylhexosaminidase (nagZ, K01207) [EC 3.2.1.52]
  beta-lactamase class C (ampC, K01467) [EC 3.5.2.6]
  BlaI family transcriptional regulator, penicillinase repressor (blaI, K02171)
  bla regulator protein blaR1 (blaR1, K02172)
  penicillin-binding protein 2 prime (mecA, K02545) [EC 3.4.16.4]
  BlaI family transcriptional regulator, methicillin resistance regulatory protein (mecI, K02546)
  methicillin resistance protein (mecR1, K02547)
  membrane fusion protein, multidrug efflux system (acrA, mexA, K03585)
  cell division protein FtsI (penicillin-binding protein 3) (ftsI, K03587) [EC 3.4.16.4]
  penicillin-binding protein 1B (pbp1b, K03693)
  penicillin-binding protein 1A (mrcA, K05366) [EC 2.4.99.28, 3.4.16.4]
  penicillin-binding protein 2 (mrdA, K05515) [EC 3.4.16.4]
  MFS transporter, PAT family, beta-lactamase induction signal transducer AmpG (ampG, K08218)
  outer membrane protein OmpU (ompU, K08720)
  outer membrane pore protein C (ompC, K09475)
  outer membrane pore protein F (ompF, K09476)
  oligopeptide transport system ATP-binding protein (oppF, K10823)
  outer membrane protein (tolC, bepC, K12340)
  penicillin-binding protein 1 (pbpA, K12552) [EC 3.4.-.-]
  penicillin-binding protein 3 (pbp3, K12553) [EC 3.4.-.-]
  penicillin-binding protein 2A (pbp2A, K12555) [EC 2.4.99.28, 3.4.16.4]
  penicillin-binding protein 2X (pbp2X, K12556)
  oligopeptide transport system substrate-binding protein (oppA, mppA, K15580)
  oligopeptide transport system permease protein (oppB, K15581)
  oligopeptide transport system permease protein (oppC, K15582)
  oligopeptide transport system ATP-binding protein (oppD, K15583)
  beta-lactamase class A (penP, K17836) [EC 3.5.2.6]
  metallo-beta-lactamase class B (bla2, blm, K17837) [EC 3.5.2.6]
  beta-lactamase class D (oxa, K17838) [EC 3.5.2.6]
  LysR family transcriptional regulator, regulator of gene expression of beta-lactamase (ampR, K17850)
  two-component system, OmpR family, sensor kinase ParS (parS, K18072) [EC 2.7.13.3]
  two-component system, OmpR family, response regulator ParR (parR, K18073)
  imipenem/basic amino acid-specific outer membrane pore (oprD, K18093) [EC 3.4.21.-]
  membrane fusion protein, multidrug efflux system (mexX, amrA, K18094)
  multidrug efflux pump (mexY, amrB, K18095)
  ATP-binding cassette, subfamily B, bacterial AbcA/BmrA (abcA, bmrA, K18104) [EC 7.6.2.2]
  TetR/AcrR family transcriptional regulator, mexXY operon repressor (mexZ, K18129)
  TetR/AcrR family transcriptional regulator, transcriptional repressor NalC (nalC, K18130)
  MarR family transcriptional regulator, repressor of the mexAB-oprM multidrug resistance operon (mexR, K18131)
  major outer membrane protein P.IB (porB, K18133)
  TetR/AcrR family transcriptional regulator, repressor of the mexAB-oprM multidrug resistance operon (nalD, K18135)
  TetR/AcrR family transcriptional regulator, multidrug resistance operon repressor (acrR, K18136)
  TetR/AcrR family transcriptional regulator, repressor of the adeIJK operon (adeN, K18137)
  multidrug efflux pump (acrB, mexB, K18138)
  outer membrane protein, multidrug efflux system (oprM, emhC, K18139)
  two-component system, OmpR family, sensor histidine kinase AdeS (adeS, K18143) [EC 2.7.13.3]
  two-component system, OmpR family, response regulator AdeR (adeR, K18144)
  membrane fusion protein, multidrug efflux system (adeA, K18145)
  multidrug efflux pump (adeB, K18146)
  outer membrane protein, multidrug efflux system (adeC, K18147)
  release factor H-coupled RctB family protein (rtcB, K18148)
  penicillin-binding protein (pbp5, pbp4, K18149)
  antirepressor for MexR (armR, K18150)
  beta-lactamase class A TEM (blaTEM, K18698) [EC 3.5.2.6]
  beta-lactamase class A SHV (blaSHV, K18699) [EC 3.5.2.6]
  beta-lactamase class A BlaZ (blaZ, K18766) [EC 3.5.2.6]
  beta-lactamase class A CTX-M (blaCTX-M, K18767) [EC 3.5.2.6]
  beta-lactamase class A KPC (blaKPC, K18768) [EC 3.5.2.6]
  metallo-beta-lactamase class B NDM (blaNDM, K18780) [EC 3.5.2.6]
  metallo-beta-lactamase class B VIM (blaVIM, K18781) [EC 3.5.2.6]
  metallo-beta-lactamase class B IMP (blaIMP, K18782) [EC 3.5.2.6]
  beta-lactamase class D OXA-1 (blaOXA-1, K18790) [EC 3.5.2.6]
  beta-lactamase class D OXA-2 (blaOXA-2, K18791) [EC 3.5.2.6]
  beta-lactamase class D OXA-10 (blaOXA-10, K18792) [EC 3.5.2.6]
  beta-lactamase class D OXA-23 (blaOXA-23, K18793) [EC 3.5.2.6]
  beta-lactamase class D OXA-51 (blaOXA-51, K18794) [EC 3.5.2.6]
  beta-lactamase class A CARB-1, PSE family (blaCARB-1, K18795) [EC 3.5.2.6]
  beta-lactamase class A LEN (blaLEN, K18796) [EC 3.5.2.6]
  beta-lactamase class A PER (blaPER, K18797) [EC 3.5.2.6]
  beta-lactamase class A GES (blaGES, K18970) [EC 3.5.2.6]
  beta-lactamase class D OXA-24 (blaOXA-24, K18971) [EC 3.5.2.6]
  beta-lactamase class D OXA-58 (blaOXA-58, K18972) [EC 3.5.2.6]
  beta-lactamase class D OXA-50 (blaOXA-50, K18973) [EC 3.5.2.6]
  beta-lactamase class D OXA-48 (blaOXA-48, K18976) [EC 3.5.2.6]
  beta-lactamase class C CMY-1 (blaCMY-1, K19095) [EC 3.5.2.6]
  beta-lactamase class C CMY-2 (blaCMY-2, K19096) [EC 3.5.2.6]
  beta-lactamase class A VEB (blaVEB, K19097) [EC 3.5.2.6]
  beta-lactamase class D OXA-9 (blaOXA-9, K19098) [EC 3.5.2.6]
  metallo-beta-lactamase class B GIM (blaGIM, K19099) [EC 3.5.2.6]
  beta-lactamase class C DHA (blaDHA, K19100) [EC 3.5.2.6]
  beta-lactamase class C FOX (blaFOX, K19101) [EC 3.5.2.6]
  beta-lactamase class D OXA-42 (blaOXA-42, K19209) [EC 3.5.2.6]
  beta-lactamase class D OXA-61 (blaOXA-61, K19210) [EC 3.5.2.6]
  beta-lactamase class D OXA-62 (blaOXA-62, K19211) [EC 3.5.2.6]
  beta-lactamase class D OXA-63 (blaOXA-63, K19212) [EC 3.5.2.6]
  beta-lactamase class D OXA-12 (blaOXA-12, K19213) [EC 3.5.2.6]
  beta-lactamase class C ACC (blaACC, K19214) [EC 3.5.2.6]
  beta-lactamase class C ACT/MIR (blaACT_MIR, K19215) [EC 3.5.2.6]
  metallo-beta-lactamase class B IND (blaIND, K19216) [EC 3.5.2.6]
  beta-lactamase class A CARB-17 (blaCARB-17, K19217) [EC 3.5.2.6]
  beta-lactamase class A CARB-5, RTG family (blaCARB-5, K19218) [EC 3.5.2.6]
  beta-lactamase class A IMI (blaIMI, K19316) [EC 3.5.2.6]
  beta-lactamase class A BEL (blaBEL, K19317) [EC 3.5.2.6]
  beta-lactamase class D OXA-213 (blaOXA-213, K19318) [EC 3.5.2.6]
  beta-lactamase class D OXA-134 (blaOXA-134, K19319) [EC 3.5.2.6]
  beta-lactamase class D OXA-211 (blaOXA-211, K19320) [EC 3.5.2.6]
  beta-lactamase class D OXA-214 (blaOXA-214, K19321) [EC 3.5.2.6]
  beta-lactamase class D OXA-229 (blaOXA-229, K19322) [EC 3.5.2.6]
  beta-lactamase class C ADC (blaADC, K20319) [EC 3.5.2.6]
  beta-lactamase class C PDC (blaPDC, K20320) [EC 3.5.2.6]
  beta-lactamase class D OXA-286 (blaOXA-286, K21266) [EC 3.5.2.6]
  beta-lactamase class D OXA-22 (blaOXA-22, K21276) [EC 3.5.2.6]
  beta-lactamase class D OXA-60 (blaOXA-60, K21277) [EC 3.5.2.6]
  beta-lactamase class D OXA-184 (blaOXA-184, K22331) [EC 3.5.2.6]
  beta-lactamase class D OXA-548 (blaOXA-548, K22332) [EC 3.5.2.6]
  beta-lactamase class D OXA-493 (blaOXA-493, K22333) [EC 3.5.2.6]
  beta-lactamase class D OXA-464 (blaOXA-464, K22334) [EC 3.5.2.6]
  beta-lactamase class D OXA-114 (blaOXA-114, K22335) [EC 3.5.2.6]
  beta-lactamase class A SME (blaSME, K22346) [EC 3.5.2.6]
  beta-lactamase class D OXA-209 (blaOXA-209, K22351) [EC 3.5.2.6]
  beta-lactamase class D OXA-29 (blaOXA-29, K22352) [EC 3.5.2.6]

Compounds
  DNA (C00039)
  beta-Lactam antibiotics (C03438)
  UDPMurNAc(oyl-L-Ala-D-gamma-Glu-L-Lys-D-Ala-D-Ala) (C04702)

This pathway is beta-Lactam resistance.
KEGG reference pathway map01501
Class: Human Diseases > Drug resistance: antimicrobial

The beta-lactam antibiotics are the most widely used group of antibiotics, which exert their effect by interfering with the structural crosslinking of peptidoglycans in bacterial cell walls. Over the past decades, a rapid increase in the number of beta-lactam-resistant clinical isolates is observed. Bacterial resistance to beta-lactam antibiotics can be achieved by any of the following strategies: producing inactivating enzymes called beta-lactamases, altering the beta-lactam targets of penicillin-binding proteins (PBPs), reducing transport of beta-lactams into the periplasmic space via changes in porins, and using the mechanisms for exclusion of beta-lactams by way of efflux pumps. Resistance may result from intrinsic properties of organisms, through gene mutations, and through plasmid- and transposon-specified genes.

Modules
  Methicillin resistance (M00625)
  beta-Lactam resistance, Bla system (M00627)
  Multidrug resistance, efflux pump AdeABC (M00649)
  Carbapenem resistance (M00851)

Related pathways
  Peptidoglycan biosynthesis (map00550)
  Penicillins (map07011)
  Cephalosporins - parenteral agents (map07012)
  Cephalosporins - oral agents (map07013)

References
  Fernandez L and Hancock RE. Adaptive and mutational resistance: role of porins and efflux pumps in drug resistance. Clin Microbiol Rev 25:661-81 (2012) doi:10.1128/CMR.00043-12
  Muller C et al. A two-component regulatory system interconnects resistance to polymyxins, aminoglycosides, fluoroquinolones, and beta-lactams in Pseudomonas aeruginosa. Antimicrob Agents Chemother 55:1211-21 (2011) doi:10.1128/AAC.01252-10
  Tanabe M et al. Structural basis for solute transport, nucleotide regulation, and immunological recognition of Neisseria meningitidis PorB. Proc Natl Acad Sci U S A 107:6811-6 (2010) doi:10.1073/pnas.0912115107
  Gill MJ et al. Gonococcal resistance to beta-lactams and tetracycline involves mutation in loop 3 of the porin encoded at the penB locus. Antimicrob Agents Chemother 42:2799-803 (1998) PMID:9797206
  Johnson JW et al. Bacterial cell-wall recycling. Ann N Y Acad Sci 1277:54-75 (2013) doi:10.1111/j.1749-6632.2012.06813.x
  Amoroso A et al. A peptidoglycan fragment triggers beta-lactam resistance in Bacillus licheniformis. PLoS Pathog 8:e1002571 (2012) doi:10.1371/journal.ppat.1002571
  Sala C et al. Genome-wide regulon and crystal structure of BlaI (Rv1846c) from Mycobacterium tuberculosis. Mol Microbiol 71:1102-16 (2009) doi:10.1111/j.1365-2958.2008.06583.x
  Zapun A et al. Penicillin-binding proteins and beta-lactam resistance. FEMS Microbiol Rev 32:361-85 (2008) doi:10.1111/j.1574-6976.2007.00095.x
  Vettoretti L et al. Efflux unbalance in Pseudomonas aeruginosa isolates from cystic fibrosis patients. Antimicrob Agents Chemother 53:1987-97 (2009) doi:10.1128/AAC.01024-08
  Cao L et al. MexAB-OprM hyperexpression in NalC-type multidrug-resistant Pseudomonas aeruginosa: identification and characterization of the nalC gene encoding a repressor of PA3720-PA3719. Mol Microbiol 53:1423-36 (2004) doi:10.1111/j.1365-2958.2004.04210.x
  Poole K and Srikumar R. Multidrug efflux in Pseudomonas aeruginosa: components, mechanisms and clinical significance. Curr Top Med Chem 1:59-71 (2001) doi:10.2174/1568026013395605
  Sobel ML et al. Mutations in PA3574 (nalD) lead to increased MexAB-OprM expression and multidrug resistance in laboratory and clinical isolates of Pseudomonas aeruginosa. Antimicrob Agents Chemother 49:1782-6 (2005) doi:10.1128/AAC.49.5.1782-1786.2005
  Kaczmarek FS et al. Genetic and molecular characterization of beta-lactamase-negative ampicillin-resistant Haemophilus influenzae with unusually high resistance to ampicillin. Antimicrob Agents Chemother 48:1630-9 (2004) doi:10.1128/AAC.48.5.1630-1639.2004
  Dean CR et al. Role of the AcrAB-TolC efflux pump in determining susceptibility of Haemophilus influenzae to the novel peptide deformylase inhibitor LBM415. Antimicrob Agents Chemother 49:3129-35 (2005) doi:10.1128/AAC.49.8.3129-3135.2005
  Rosenfeld N et al. Expression of the resistance-nodulation-cell division pump AdeIJK in Acinetobacter baumannii is regulated by AdeN, a TetR-type regulator. Antimicrob Agents Chemother 56:2504-10 (2012) doi:10.1128/AAC.06422-11
  Coyne S et al. Efflux-mediated antibiotic resistance in Acinetobacter spp. Antimicrob Agents Chemother 55:947-53 (2011) doi:10.1128/AAC.01388-10
  Nikaido H and Takatsuka Y. Mechanisms of RND multidrug efflux pumps. Biochim Biophys Acta 1794:769-81 (2009) doi:10.1016/j.bbapap.2008.10.004
  Truong-Bolduc QC and Hooper DC. The transcriptional regulators NorG and MgrA modulate resistance to both quinolones and beta-lactams in Staphylococcus aureus. J Bacteriol 189:2996-3005 (2007) doi:10.1128/JB.01819-06
  Sauvage E et al. The 2.4-A crystal structure of the penicillin-resistant penicillin-binding protein PBP5fm from Enterococcus faecium in complex with benzylpenicillin. Cell Mol Life Sci 59:1223-32 (2002) doi:10.1007/s00018-002-8500-0
  Fuda CC et al. Beta-lactam resistance in Staphylococcus aureus: the adaptive resistance of a plastic genome. Cell Mol Life Sci 62:2617-33 (2005) doi:10.1007/s00018-005-5148-6
  PubMed ids linked to this entry: 11895293, 12222968, 15105114, 15387820, 15855496, 16048914, 16143832, 17277059, 18248419, 19026770, 19154333, 19258280, 20351243, 21149619, 21173183, 22371895, 22438804, 23034325, 23163477, 9797206
